aminoglycoside 4'-adenylyltransferase
KEGG ortholog K19544
Symbol: ant4-II
EC: 2.7.7.-

[Functional classification]
KEGG Orthology (KO) > Brite Hierarchies > Protein families: signaling and cellular processes > Antimicrobial resistance genes
Antimicrobial resistance genes > Gene variants > Aminoglycoside resistance genes > O-Nucleotidyltransferases
Antimicrobial resistance: KEGG signatures [br01600.html] > Signature KOs for antimicrobial resistance
